DUT
Organism: Homo sapiens
Identifier: P33316
Protein name: Deoxyuridine 5'-triphosphate nucleotidohydrolase, mitochondrial

Regulation collected from pathway and interaction resources:
- CDK1 (Cyclin-dependent kinase 1) activates DUT [HPRD, HPRD-phos, PhosphoPoint, PhosphoSite, SIGNOR, iPTMnet, phosphoELM; PMID 18212344, 19415658, 19651622, 19664995, 20068231, 8631817, 12799180, 24311590]
- Signalling regulators without a cited paper, each inhibits DUT: DUSP1 [Wang]
- Signalling regulators without a cited paper, each activates DUT: STK17A [PhosphoNetworks, Wang]
- TP53 (Cellular tumor antigen p53) represses transcription of DUT [ExTRI, GEREDB, NTNU.Curated; PMID 12096336, 19015155]
- E2F1 (Transcription factor E2F1) induces transcription of DUT [ExTRI, NTNU.Curated, RegNetwork, TRED, DoRothEA confidence D; PMID 19015155]
- FOXP3 (Forkhead box protein P3) regulates transcription of DUT [HTRIdb; PMID 20554955]
- SP1 (Transcription factor Sp1) induces transcription of DUT [ExTRI, NTNU.Curated; PMID 19015155]
- Transcription factors without a cited paper, each regulates transcription of DUT: E2F4 [PAZAR, ReMap, RegNetwork, TRED, DoRothEA confidence A]
- Phosphorylation at Ser11 by CDK1 [HPRD, KEA, PhosphoSite, SIGNOR; PMID 18212344, 19415658, 19651622, 19664995, 20068231, 8631817]
- Phosphorylation at Ser99 by CDK1 [HPRD, KEA, PhosphoSite, SIGNOR, phosphoELM; PMID 8631817, 18212344, 19415658, 19651622, 19664995, 20068231]
- Binding partners, no direction known: DUT [HINT, HPRD; PMID 17880943, 22339362, 22404301, 36622213, 8805593]; NUDT18 [HPRD, IntAct, SPIKE; PMID 16189514, 19060904, 17145710]; PPARA [HPRD, SPIKE; PMID 8910358, 16189514]; PPARD [HPRD, SPIKE; PMID 8910358, 16189514]; SPATA2 [HPRD, SPIKE; PMID 16189514]

Intercellular roles and location: intracellular